Histone-L-lysine (cpd12101) in ModelSEED biochemistry

formula C7H14N3O2R2, charge 1, mass 173.0; SMILES *NC(=O)[C@H](CCCC[NH3+])NC(*)=O

KEGG C02415; MetaCyc CPD-8578

Formed in:
- H2O + NAD + Acetylhistone <=> Nicotinamide + Histone-L-lysine + O-Acetyl-ADP-ribose (rxn40381)
Consumed in:
- S-Adenosyl-L-methionine + Histone-L-lysine <=> S-Adenosyl-homocysteine + H+ + Histone N6-methyl-L-lysine (rxn06537, EC 2.1.1.43)
- Acetyl-CoA + Histone-L-lysine <=> CoA + H+ + Acetylhistone (rxn11984, EC 2.3.1.48)